Data on one enzyme class from the literature (BRENDA) (part 6 of 7)
Reaction: a nucleoside triphosphate + H2O = A nucleotide + diphosphate
Reaction and mechanism in Lens culinaris: a nucleoside triphosphate + H2O = a nucleotide + diphosphate (substrates include NAD+, NADP+, FAD, CoA and also ATP and ADP) [Medda 2000]
Natural substrates and products in Lens culinaris: 3 diadenosine 5',5''-P1,P4-tetraphosphate + 3 H2O -> 2 ATP + 2 ADP + 2 AMP [Medda 2000]; ADP-ribose + H2O -> AMP + phosphoribose (low activity) [Medda 2000]; alpha-NADH + H2O -> alpha-NMNH + AMP (low activity) [Medda 2000]; diadenosine 5',5''-P1, P2-diphosphate + H2O -> AMP + AMP [Medda 2000]; diadenosine 5',5''-P1,P3-triphosphate + H2O -> AMP + ADP [Medda 2000]; diadenosine 5',5''-P1,P5-pentaposphate + H2O -> ATP + ADP + AMP + adenosine 5'-tetraphosphate [Medda 2000]; FAD + H2O -> FMN + AMP (low activity) [Medda 2000]; NAD+ + H2O -> NMN + AMP [Medda 2000]; NADH + H2O -> NMNH + AMP (best natural substrate, reduced form more rapidly hydrolysed than oxidized form) [Medda 2000]; NADP+ + H2O -> NMN + adenosine 2',5'-phosphate [Medda 2000]; NADPH + H2O -> NMNH + adenosine 2',5'-phosphate (reduced form more rapidly hydrolysed than oxidized form) [Medda 2000]
Substrates and products in Lens culinaris: P1-5'-(7-methyl)-guanosine-P3-5'-guanosine triphosphate + H2O -> 7-methylguanosine 5'-diphosphate + GMP (cap analogue) [Medda 2000]; thymidine 5'-monophosphate p-nitrophenyl ester + H2O -> thymidine 5'-monophosphate + p-nitrophenol (faster cleavage than other substrates tested) [Medda 2000]
Metals and ions in Lens culinaris: Ca2+ (activation) [Medda 2000]; Mg2+ (activation) [Medda 2000]; Mn2+ (100% activation at 20 mM) [Medda 2000]
Inhibitors (-) in Lens culinaris: Cu2+ (50% inhibition at 1.5 mM) [Medda 2000]; diethyldiphosphate (inactivation follows apparent first-order kinetics, completely restored by hydroxylamine) [Medda 2000]; EDTA (50% inhibition at 0.2 mM) [Medda 2000]; Ni2+ (50% inhibition at 2 mM) [Medda 2000]; Zn2+ (50% inhibition at 20 mM) [Medda 2000]
Ki in Lens culinaris: 0.2 mM for EDTA [Medda 2000]; 1.5 mM for Cu2+ [Medda 2000]; 2 mM for Ni2+ [Medda 2000]; 20 mM for Zn2+ [Medda 2000]
KM in Lens culinaris: 0.042 mM for NADH [Medda 2000]; 0.043 mM for NADP+ [Medda 2000]; 0.047 mM for NADPH [Medda 2000]; 0.049 mM for NAD+ [Medda 2000]; 0.066 mM for thymidine 5'-monophosphate p-nitrophenyl ester [Medda 2000]
Specific activity in Lens culinaris: 16.9 µmol/min/mg [Medda 2000]
Source tissue in Lens culinaris: seedling [Medda 2000]
Subunits in Lens culinaris: monomer (1 * 75000, SDS-PAGE) [Medda 2000]
Molecular weight in Lens culinaris: 75000 Da (gel filtration) [Medda 2000]
pH optimum in Lens culinaris: 10 [Medda 2000]
Purification in Lens culinaris: to homogeneity, chromatography techniques [Medda 2000]
Natural substrates and products in Bos taurus: UDP-alpha-D-galactose + H2O -> UMP + alpha-D-galactose-1-phosphate [Takeya 1998]; UDP-N-acetyl-alpha-D-galactosamine + H2O -> N-acetyl-alpha-D-galactosaminyl-1-phosphate + UMP [Takeya 1998]; UDP-N-acetyl-alpha-D-glucosamine + H2O -> UMP + N-acetyl-alpha-D-glucosaminyl-1-phosphate [Takeya 1998]; ADP-ribose + H2O -> AMP + phosphoribose [Buckon 1980]; FAD + H2O -> FMN + AMP [Buckon 1980]
Substrates and products in Bos taurus: 3-aminopyridine adenine dinucleotide + H2O -> 3-aminopyridine riboside 5'-phosphate + 5'-AMP [Buckon 1980]; NAD+ + H2O -> NMN + AMP [Buckon 1980]; nicotinamide 1,N6-ethenoadenine dinucleotide + H2O -> NMN + N6-ethenoadenosine 5'-phosphate [Buckon 1980]
Activators (+) in Bos taurus: NaCl (maximal activity at 20 mM, ionic strength affects activity below 10 mM) [Buckon 1980]
Inhibitors (-) in Bos taurus: B4 lectin (from Vicia villosa, strong inhibition between 0.002-0.02 mM, specific for hydrolysis of UDP-N-acetyl-alpha-D-galactosamine, reversal by addition of N-acetyl-alpha-D-galactosamine, only weakly inhibitory towards UDP-galactose or UDP-GlcNAc) [Takeya 1998]; lectin (from Wistaria floribunda, inhibition for hydrolysis of UDP-N-acetyl-alpha-D-galactosamine, reversal by addition of N-acetyl-alpha-D-galactosamine) [Takeya 1998]; adenosine (competitive inhibition, Ki: 2.7 mM) [Buckon 1980]; adenylic acid (competitive inhibition, Ki: 0.036 mM) [Buckon 1980]; Sodium diphosphate (competitive inhibition, Ki: 0.41 mM) [Buckon 1980]
Ki in Bos taurus: 0.036 mM for adenylic acid (competitive inhibition) [Buckon 1980]; 2.7 mM for adenosine (competitive inhibition) [Buckon 1980]
KM in Bos taurus: 0.002-0.05 mM for UDP-N-acetyl-alpha-D-galactosamine (in the presence of B4 lectin from Vicia villosa) [Takeya 1998]; 0.067 mM for UDP-N-acetyl-alpha-D-galactosamine [Takeya 1998]; 0.005 mM for FAD [Buckon 1980]; 0.007 mM for 3-Aminopyridine adenine dinucleotide [Buckon 1980]; 0.009 mM for NAD+ [Buckon 1980]; 0.009 mM for nicotinamide 1,N6-ethenoadenine dinucleotide [Buckon 1980]; 0.011 mM for adenosine diphosphoribose [Buckon 1980]
Source tissue in Bos taurus: intestine [Takeya 1998]; semen [Buckon 1980]; brain [Greiner-Tollersrud 2014]; kidney [Greiner-Tollersrud 2014]
Post-translational modification in Bos taurus: glycoprotein [Takeya 1998, Greiner-Tollersrud 2014]
Subunits in Bos taurus: homodimer (2 * 55000, SDS-PAGE) [Greiner-Tollersrud 2014]
Molecular weight in Bos taurus: 55000 Da (2 * 55000, SDS-PAGE) [Greiner-Tollersrud 2014]
pH optimum in Bos taurus: 9 [Buckon 1980]
Thermal stability in Bos taurus: 41 °C (denaturation above) [Buckon 1980]
Purification in Bos taurus: partial [Buckon 1980]; hydroxylapatite column chromatpgraphy, DEAE Sepharose column chromatography, and Superdex 200 gel filtration [Greiner-Tollersrud 2014]
Natural substrates and products in Opuntia ficus-indica: NAD+ + H2O -> NMN + AMP [Spano 2011]; NADH + H2O -> NMNH + AMP [Spano 2011]; NADP+ + H2O -> NMN + adenosine 2',5'-bisphosphate [Spano 2011]; NADPH + H2O -> NMNH + adenosine 2',5'-bisphosphate [Spano 2011]
Substrates and products in Opuntia ficus-indica: 4-nitrophenyl-5'-TMP + H2O -> 4-nitrophenol + 5'-TMP [Spano 2011]; substrate specificity, overview. No activity with bis-4-nitrophenyl phosphate. FAD, ADP-ribose, ADPG, UDPG, some diadenosine polyphosphates (ApnAs), ATP, ADP, UDP and 3',5'-cAMP are poor or no substrates [Spano 2011]
Metals and ions in Opuntia ficus-indica: Ca2+ (metalloprotein, subunits each containing one Ca2+ and one Mg2+ ion) [Spano 2011]; Mg2+ (metalloprotein, subunits each containing one Ca2+ and one Mg2+ ion) [Spano 2011]
Inhibitors (-) in Opuntia ficus-indica: EDTA (EDTA is not able to remove the bound metal ions in ONPP) [Spano 2011]
KM in Opuntia ficus-indica: 0.027 mM for 4-nitrophenyl-5'-TMP (pH 8.0, 25°C) [Spano 2011]; 0.38 mM for NADP+ (pH 8.0, 25°C) [Spano 2011]; 0.65 mM for NADPH (pH 8.0, 25°C) [Spano 2011]; 3.2 mM for NAD+ (pH 8.0, 25°C) [Spano 2011]; 4.4 mM for NADH (pH 8.0, 25°C) [Spano 2011]
kcat in Opuntia ficus-indica: 110 s-1 for NADP+ (pH 8.0, 25°C) [Spano 2011]; 197 s-1 for NAD+ (pH 8.0, 25°C) [Spano 2011]; 745 s-1 for NADPH (pH 8.0, 25°C) [Spano 2011]; 828 s-1 for NADH (pH 8.0, 25°C) [Spano 2011]; 1675 s-1 for 4-nitrophenyl-5'-TMP (pH 8.0, 25°C) [Spano 2011]
Specific activity in Opuntia ficus-indica: 420 µmol/min/mg (purified native enzyme, pH 8.0, 25°C) [Spano 2011]
Function in Opuntia ficus-indica: physiological function (Opuntia NPP might be involved in fruit ripening) [Spano 2011]
Localisation in Opuntia ficus-indica: soluble [Spano 2011]
Source tissue in Opuntia ficus-indica: fruit (increase of enzyme activity during ripening from the green to the red stage of fruits development) [Spano 2011]
Post-translational modification in Opuntia ficus-indica: glycoprotein (the enzyme contains about 9-10% carbohydrates) [Spano 2011]
Subunits in Opuntia ficus-indica: dimer (2 * 55000, about, SDS-PAGE) [Spano 2011]
Molecular weight in Opuntia ficus-indica: 55000 Da (2 * 55000, about, SDS-PAGE) [Spano 2011]; 105000 Da (gel filtration) [Spano 2011]
pH optimum in Opuntia ficus-indica: 10 [Spano 2011]
pH range in Opuntia ficus-indica: 7-11 (activity range, analysis of pH-dependence within this range, overview. No activity above pH 10.5) [Spano 2011]
Temperature optimum in Opuntia ficus-indica: 25 °C (assay at) [Spano 2011]
Thermal stability in Opuntia ficus-indica: 75 °C (purified native enzyme, 30 min, stable) [Spano 2011]
Purification in Opuntia ficus-indica: soluble native enzyme 618fold from fruits to homogeneity by ammonium sulfate fractionation, heat treatment at 75°C, anion exchange chromatography, and gel filtration [Spano 2011]
Natural substrates and products in Escherichia coli: hydrolysis of MpNPP- in solution, diester hydrolysis reactions with the SCC-DFTBPR based implicit solvent model, overview [Hou 2012]
Substrates and products in Escherichia coli: dTTP + H2O -> dTMP + diphosphate (the enzyme possesses dTTP-specific activity at a substrate concentration of 0.1 mM) [Jin 2015]; dUTP + H2O -> dUMP + diphosphate (weakest substrate) [Jin 2015]; no activity with ATP, CTP, GTP, TDP, TMP, and dCTP [Jin 2015]; TTP + H2O -> TMP + diphosphate (the enzyme exhibits significant activity for TTP only when substrate concentration reaches 0.5 mM) [Jin 2015]; UTP + H2O -> UMP + diphosphate (the enzyme exhibits significant activity for UTP only when substrate concentration reaches 0.5 mM) [Jin 2015]
Metals and ions in Escherichia coli: Mg2+ (required) [Hou 2012]; Zn2+ (effects of Zn2+ binding on enzyme structure, binding structure, overview) [Hou 2012]
KM in Escherichia coli: 0.09 mM for dTTP (at pH 7.0 and 25°C) [Jin 2015]; 0.5 mM for UTP (at pH 7.0 and 25°C) [Jin 2015]
kcat in Escherichia coli: 43 s-1 for dTTP (at pH 7.0 and 25°C) [Jin 2015]; 95 s-1 for UTP (at pH 7.0 and 25°C) [Jin 2015]
kcat/KM in Escherichia coli: 191 mM-1 s-1 for UTP (at pH 7.0 and 25°C) [Jin 2015]; 503 mM-1 s-1 for dTTP (at pH 7.0 and 25°C) [Jin 2015]
Function in Escherichia coli: active site structure, and MgNPP- enzyme structure modeling of wild-type and mutant enzymes using the crystal structure, QM/MM calculations and simulation, overview. Hydrolysis of MpNPP- in solution, diester hydrolysis reactions with the SCC-DFTBPR based implicit solvent model, overview [Hou 2012]; malfunction (enzyme overexpression results in filamentous cells. The enzyme plays a role in in cell growth inhibition under stress conditions, cell-division arrest and cell-shape maintenance) [Jin 2015]; physiological function (emzyme-knockout cells transform the normal rod shape of wild type cells to a more spherical form, and the cell wall appears to become more flexible) [Jin 2015]
Variants in Escherichia coli: E322A (site-directed mutagenesis) [Hou 2012]; E322Y (site-directed mutagenesis) [Hou 2012]; R166S (site-directed mutagenesis) [Hou 2012]; R166S/E332Y (site-directed mutagenesis) [Hou 2012]; E33A (inactive) [Jin 2015]
Subunits in Escherichia coli: MgNPP- enzyme structure modeling of wild-type and mutant enzymes using the crystal structure, QM/MM calculations and simulation, overview [Hou 2012]; homodimer (2 * 45000, SDS-PAGE) [Jin 2015]
Molecular weight in Escherichia coli: 45000 Da (2 * 45000, SDS-PAGE) [Jin 2015]
Crystal structure in Escherichia coli: mutant E33A, hanging drop vapor diffusion method, using 0.1 Mmagnesium sulfate, 0.1 M MES buffer (pH 6.5), and 10-15% (w/v) PEG 8000 [Jin 2015]
Cloning in Escherichia coli: expressed in Escherichia coli BL21(DE3) cells [Jin 2015]
Purification in Escherichia coli: Ni-charged column chromatography and gel filtration [Jin 2015]
Natural substrates and products in Vigna radiata var. radiata: FAD + H2O -> FMN + AMP [Balakrishnan 1977, Balakrishnan 1974]; NAD+ + H2O -> NMN + AMP [Balakrishnan 1974]
Inhibitors (-) in Vigna radiata var. radiata: 5'-ADP (inhibition of monomer) [Balakrishnan 1977]; 5'-AMP (complete inhibition at 1 mM for monomer, dimer, tetramer, only dimer inhibits at 0.01 mM to 25%) [Balakrishnan 1977]; ATP (inhibition of monomer) [Balakrishnan 1977]; EDTA (complete inhibition, reversal for dimer and tetramer by Zn2+) [Balakrishnan 1977]; Urea (complete inhibition at 4.5 M for monomer, tetramer inactivated at 6 M) [Balakrishnan 1977]; 5'-ADP (less potent inhibitor) [Balakrishnan 1974]; 5'-AMP (biphasic inhibition, increasing Km, decreasing Vm) [Balakrishnan 1974]; ATP (non-competitive inhibition) [Balakrishnan 1974]; EDTA (reversal by Zn2+) [Balakrishnan 1974]; guanidine hydrochloride (85% inhibition at 4.2 M, complete recovery of activity after dialysis) [Balakrishnan 1974]; SDS (partial inactivation at 0.1%, w/v, complete inactivation at 1%, w/v) [Balakrishnan 1974]; Urea (progressive inhibition greater 1 M, 80% inhibition at 6 M, dilution or dialysis results in complete restoration of activity) [Balakrishnan 1974]
KM in Vigna radiata var. radiata: 0.25 mM for FAD (value for dimeric form, biphasic) [Balakrishnan 1977]; 0.5 mM for FAD (value for monomeric form) [Balakrishnan 1977]; 0.58 mM for FAD (value for tetrameric form) [Balakrishnan 1977]; 0.2 mM for FAD [Balakrishnan 1974]; 0.3 mM for NAD+ [Balakrishnan 1974]; 1.8 mM for FAD (after urea-denaturation-renaturation) [Balakrishnan 1974]; 2.2 mM for NAD+ (after urea-denaturation-renaturation) [Balakrishnan 1974]
Subunits in Vigna radiata var. radiata: dimer (2 * 33000, SDS-PAGE, addition of AMP converts dimer to an active tetramer) [Balakrishnan 1977]; monomer (1 * 33000, p-hydroxymercuribenzoate treated preparation leads to dissociation to an active monomer, SDS-PAGE) [Balakrishnan 1977]
Molecular weight in Vigna radiata var. radiata: 33000 Da (1 * 33000, p-hydroxymercuribenzoate treated preparation leads to dissociation to an active monomer, SDS-PAGE) [Balakrishnan 1977]; 33000 Da (2 * 33000, SDS-PAGE, addition of AMP converts dimer to an active tetramer) [Balakrishnan 1977]; 66000 Da (gel filtration) [Balakrishnan 1977]; 70000 Da (gel filtration) [Balakrishnan 1977]
pH optimum in Vigna radiata var. radiata: 9.4 [Balakrishnan 1977, Balakrishnan 1974]
Temperature optimum in Vigna radiata var. radiata: 37 °C (monomeric form) [Balakrishnan 1977]; 49 °C (dimeric, tetrameric forms) [Balakrishnan 1977]; 49 °C [Balakrishnan 1974]
Thermal stability in Vigna radiata var. radiata: 55 °C (half-life: monomer 3 min, dimer 20 min, tetramer 15 min) [Balakrishnan 1977]
Purification in Vigna radiata var. radiata: to homogeneity, enzymatically active monomer, dimer and tetramer [Balakrishnan 1977]
Natural substrates and products in Saccharomyces sp.: ADP-glucose + H2O -> AMP + alpha-D-glucose 1-phosphate [Haroz 1972]; CDP-glucose + H2O -> CMP + D-glucose-1-phosphate [Haroz 1972]; GDP-mannose + H2O -> GMP + D-mannose-1-phosphate [Haroz 1972]; NAD+ + H2O -> NMN + AMP [Haroz 1972]; NADH + H2O -> NMNH + AMP [Haroz 1972]; NADP+ + H2O -> NMN + adenosine 2',5'-phosphate [Haroz 1972]; TDP-glucose + H2O -> TMP + D-glucose-1-phosphate [Haroz 1972]; UDP-glucose + H2O -> UMP + D-glucose-1-phosphate [Haroz 1972]
Substrates and products in Saccharomyces sp.: ADP-glucose + H2O -> AMP + alpha-D-glucose-1-phosphate [Haroz 1972]; bis(p-nitrophenyl)phosphate + H2O -> p-nitrophenol + p-nitrophenylphosphate (low activity) [Haroz 1972]; thymidine 5'-monophosphate p-nitrophenyl ester + H2O -> thymidine 5'-monophosphate + p-nitrophenol (very low activity) [Haroz 1972]
Inhibitors (-) in Saccharomyces sp.: 2-mercaptoethanol (90% inhibition at 16 mM) [Haroz 1972]; dithiothreitol (complete inactivation at 4 mM) [Haroz 1972]; EDTA (complete inhibition at 2 mM, partial reactivation by divalent cations) [Haroz 1972]; GDP-mannose (competitive inhibition of phosphodiesterase activity) [Haroz 1972]; L-cysteine (complete inactivation at 4 mM) [Haroz 1972]; NAD+ (competitive inhibition of phosphodiesterase activity) [Haroz 1972]; o-phenanthroline (complete inactivation at 2 mM, partial reactivation by divalent cations) [Haroz 1972]; Zn2+ (above 1-2 mM of EDTA-concentration optimal in restorage, greater values inhibitory) [Haroz 1972]
KM in Saccharomyces sp.: 0.17 mM for NAD+ [Haroz 1972]; 1 mM for GDP-mannose [Haroz 1972]; 3.3 mM for UDP-glucose [Haroz 1972]; 5.6 mM for thymidine 5'-monophosphate p-nitrophenyl ester [Haroz 1972]
Specific activity in Saccharomyces sp.: 640 µmol/min/mg [Haroz 1972]
Source tissue in Saccharomyces sp.: cell culture [Haroz 1972]
Subunits in Saccharomyces sp.: monomer (1 * 65000, SDS-PAGE) [Haroz 1972]
Molecular weight in Saccharomyces sp.: 60000 Da (gel filtration) [Haroz 1972]; 65000 Da (1 * 65000, SDS-PAGE) [Haroz 1972]
pH optimum in Saccharomyces sp.: 8.6-8.7 [Haroz 1972]
pH range in Saccharomyces sp.: 8.2 (half-maximal activity) [Haroz 1972]
Purification in Saccharomyces sp.: to homogeneity, chromatography techniques [Haroz 1972]
Natural substrates and products in Ovis aries aries: FAD + H2O -> FMN + AMP [Krishnan 1972]; NAD+ + H2O -> NMN + AMP [Krishnan 1972]; NADP+ + H2O -> NMN + adenosine 2',5'-phosphate [Krishnan 1972]
Activators (+) in Ovis aries aries: phosphate (enhanced release of FMN at 0.01 mM, increases Vmax) [Krishnan 1972]
Inhibitors (-) in Ovis aries aries: 5'-ADP (complete inhibition at 1 mM) [Krishnan 1972]; 5'-AMP (sigmoid type of inhibition, phosphate abolishes sigmoidal response) [Krishnan 1972]; ATP (potent inhibition at 0.1 mM) [Krishnan 1972]; CTP (potent inhibition at 0.1 mM) [Krishnan 1972]; diphosphate (complete inhibition above 0.1 mM) [Krishnan 1972]; EDTA [Krishnan 1972]; FAD+ (50% inhibition at 1-2 mM) [Krishnan 1972]; FeSO4 (42% inhibition at 1 mM in the presence of 0.1 mM o-phenanthroline) [Krishnan 1972]; GMP (complete inhibition at 1 mM) [Krishnan 1972]; GSH (40% inhibition at 1 mM) [Krishnan 1972]; GSSG (25% inhibition at 1 mM) [Krishnan 1972]; ITP (potent inhibition at 0.1 mM) [Krishnan 1972]; o-phenanthroline (60-90% inhibition at 0.1 mM, reversal by FeSO4) [Krishnan 1972]; p-hydroxymercuribenzoate (60% inhibition at 1 mM, reversal by GSH) [Krishnan 1972]; TTP (70% inhibition at 1 mM) [Krishnan 1972]; UTP (potent inhibition at 0.1 mM) [Krishnan 1972]
Ki in Ovis aries aries: 1-2 mM for FAD+ [Krishnan 1972]
KM in Ovis aries aries: 0.133 mM for FAD (with and without phosphate which abolishes negative cooperative interaction) [Krishnan 1972]
Specific activity in Ovis aries aries: 107 µmol/min/mg [Krishnan 1972]
Source tissue in Ovis aries aries: liver [Krishnan 1972]
pH optimum in Ovis aries aries: 9.7 [Krishnan 1972]
Temperature optimum in Ovis aries aries: 30-36 °C (first optimum) [Krishnan 1972]; 42 °C (in the presence of phosphate) [Krishnan 1972]; 60 °C (second optimum) [Krishnan 1972]
Stability in Ovis aries aries: complete inactivation if repeated freezed and thawed [Krishnan 1972]
Storage in Ovis aries aries: 5°C, 80% of activity remains after 16 h [Krishnan 1972]
Purification in Ovis aries aries: partial [Krishnan 1972]
Natural substrates and products in Glycine max: ADP + H2O -> AMP + phosphate [Salvucci 1995]; ADP-glucose + H2O -> AMP + alpha-D-glucose 1-phosphate [Salvucci 1995]; ATP + H2O -> AMP + diphosphate [Salvucci 1995]; CDP-glucose + H2O -> CMP + D-glucose-1-phosphate [Salvucci 1995]; GDP-glucose + H2O -> GMP + D-glucose-1-phosphate [Salvucci 1995]; IDP + H2O -> IMP + phosphate [Salvucci 1995]; TDP-glucose + H2O -> TMP + D-glucose-1-phosphate (low activity) [Salvucci 1995]; UDP + H2O -> UMP + phosphate [Salvucci 1995]; UDP-glucose + H2O -> UMP + D-glucose-1-phosphate (best substrate of nucleotide-sugars tested) [Salvucci 1995]; UMP + H2O -> uridine + phosphate (very low activity) [Salvucci 1995]; UTP + H2O -> UMP + diphosphate [Salvucci 1995]
Substrates and products in Glycine max: ADP-glucose + H2O -> AMP + alpha-D-glucose-1-phosphate [Salvucci 1995]; diphosphate + H2O -> 2 phosphate (significant activity) [Salvucci 1995]; thymidine 5'-monophosphate p-nitrophenyl ester + H2O -> thymidine 5'-monophosphate + p-nitrophenol (significant phosphodiesterase activity) [Salvucci 1995]
KM in Glycine max: 0.05 mM for ATP [Salvucci 1995]; 0.11 mM for UTP [Salvucci 1995]; 0.18 mM for ADP [Salvucci 1995]; 0.45 mM for UDP [Salvucci 1995]
Localisation in Glycine max: cytosol [Salvucci 1995]
Source tissue in Glycine max: leaf (highest levels in leaves of defruited plants) [Salvucci 1995]
Subunits in Glycine max: octamer (8 * 72000, SDS-PAGE) [Salvucci 1995]
Molecular weight in Glycine max: 72000 Da (8 * 72000, SDS-PAGE) [Salvucci 1995]; 560000 Da (sucrose density gradient centrifugation) [Salvucci 1995]
pH optimum in Glycine max: 4.5-5.5 [Salvucci 1995]; 7.5 (optimum for phosphodiesterase I activity) [Salvucci 1995]
Thermal stability in Glycine max: 100 °C (no activity after 2 min) [Salvucci 1995]
Stability in Glycine max: resistant to freezing and thawing [Salvucci 1995]
Storage in Glycine max: -80°C, no loss of activity after 2 months [Salvucci 1995]
Purification in Glycine max: to homogeneity, chromatography techniques [Salvucci 1995]
Substrates and products in Hordeum vulgare: ADP-glucose + H2O -> AMP + alpha-D-glucose-1-phosphate [Rodriguez-Lopez 2001]; ADP-ribose + H2O -> AMP + phosphoribose [Rodriguez-Lopez 2001]; bis-p-nitrophenyl phosphate + H2O -> p-nitrophenol + p-nitrophenyl phosphate [Rodriguez-Lopez 2001]; CDP-glucose + H2O -> CMP + D-glucose-1-phosphate [Rodriguez-Lopez 2001]; UDP-glucose + H2O -> UMP + D-glucose-1-phosphate [Rodriguez-Lopez 2001]
KM in Hordeum vulgare: 0.5 mM for ADP-ribose (AGPPase2) [Rodriguez-Lopez 2001]; 0.8 mM for ADP-glucose (AGPPase2) [Rodriguez-Lopez 2001]; 1.2 mM for bis-p-nitrophenyl phosphate (AGPPase2) [Rodriguez-Lopez 2001]; 1.4 mM for CDP-glucose (AGPPase2) [Rodriguez-Lopez 2001]; 1.9 mM for UDP-glucose (AGPPase2) [Rodriguez-Lopez 2001]
Specific activity in Hordeum vulgare: 226.6 µmol/min/mg (AGPPase1) [Rodriguez-Lopez 2001]; 354.1 µmol/min/mg (AGPPase2) [Rodriguez-Lopez 2001]
Localisation in Hordeum vulgare: cell wall (AGPPase2 is ionically bound) [Rodriguez-Lopez 2001]; soluble (AGPPase1) [Rodriguez-Lopez 2001]
Source tissue in Hordeum vulgare: leaf [Rodriguez-Lopez 2001]; leaf (AGPPase1) [Rodriguez-Lopez 2001]
Stability in Hordeum vulgare: AGPPase1 is highly resistant to SDS [Rodriguez-Lopez 2001]; AGPPase2 highly resistant to SDS [Rodriguez-Lopez 2001]
Purification in Hordeum vulgare: AGPPase1 [Rodriguez-Lopez 2001]; AGPPase2 [Rodriguez-Lopez 2001]
Natural substrates and products in Dictyostelium discoideum: ATP + H2O -> AMP + diphosphate (product: ADP formation as a result of adenylate kinase activity) [Rossomando 1983]; GDP-mannose + H2O -> GMP + D-mannose-1-phosphate [Rossomando 1983]; UDP-glucuronic acid + H2O -> UMP + glucuronic acid phosphate [Rossomando 1983]; UDP-N-acetyl-alpha-D-glucosamine + H2O -> UMP + N-acetyl-alpha-D-glucosaminyl-1-phosphate [Rossomando 1983]
Substrates and products in Dictyostelium discoideum: 5'-adenylylimidodiphosphate + H2O -> ? [Rossomando 1983]; 5'-deoxy-5'-thioadenosine 5'-triphosphate + H2O -> 5'-deoxy-5'-thioadenosine 3'-monophosphate + phosphate [Rossomando 1983]; adenosine 5'-O-(2-thiotriphosphate) + H2O -> AMP + ? [Rossomando 1983]; adenosine 5'-O-(3-thiotriphosphate) + H2O -> AMP + ? [Rossomando 1983]; beta,gamma-methyleneadenosine 5'-triphosphate + H2O -> adenosine 5'-monophosphate + phosphomethylposphoric acid [Rossomando 1983]; formycin 5'-triphosphate + H2O -> ? [Rossomando 1983]
Metals and ions in Dictyostelium discoideum: Mn2+ (required for maximal activity) [Rossomando 1983]
Inhibitors (-) in Dictyostelium discoideum: Adenyl-5'-yl imidodiphosphate (competitive inhibition of formycin 5'-triphosphate hydrolysis, Ki: 0.22 mM) [Rossomando 1983]; ATP (competitive inhibition of formycin 5'-triphosphate hydrolysis, Ki: 0.1 mM) [Rossomando 1983]; beta,gamma-methyleneadenosine 5'-triphosphate (competitive inhibition of formycin 5'-triphosphate hydrolysis, Ki: 0.1 mM) [Rossomando 1983]
Ki in Dictyostelium discoideum: 0.1 mM for beta,gamma-methyleneadenosine 5'-triphosphate (competitive inhibition of formycin 5'-triphosphate hydrolysis) [Rossomando 1983]
KM in Dictyostelium discoideum: 0.055 mM for ATP [Rossomando 1983]; 0.1 mM for Formycin 5'-triphosphate [Rossomando 1983]; 0.1 mM for 5'-adenylylimidodiphosphate [Rossomando 1983]; 0.1 mM for AMPPCP [Rossomando 1983]; 0.8 mM for UDP-N-acetyl-alpha-D-glucosamine [Rossomando 1983]
Localisation in Dictyostelium discoideum: membrane [Rossomando 1983]
Source tissue in Dictyostelium discoideum: cell culture [Rossomando 1983]
pH optimum in Dictyostelium discoideum: 7 [Rossomando 1983]
Temperature optimum in Dictyostelium discoideum: 45 °C [Rossomando 1983]
pH stability in Dictyostelium discoideum: 8 (minimal activity above) [Rossomando 1983]
Purification in Dictyostelium discoideum: partial [Rossomando 1983]
Natural substrates and products in Columba livia: ADP-ribose + H2O -> AMP + phosphoribose (high activity) [Jacobson 1957]; diadenosine 5',5''-P1, P2-diphosphate + H2O -> AMP + AMP [Jacobson 1957]; FAD + H2O -> FMN + AMP [Jacobson 1957]; NADH + H2O -> NMNH + AMP (reduced and oxidized forms, split by two different pyrophosphatase in the crude extract, oxidized form not split by the purified enzyme) [Jacobson 1957]; NADH + H2O -> NMNH + AMP (alpha-isomer, reduced activity for both reduced and oxidized forms) [Jacobson 1957]; NADP+ + H2O -> nicotinamide nucleotide + adenosine 2',5'-bisphosphate (only reduced form hydrolysed) [Jacobson 1957]
Substrates and products in Columba livia: diadenosine 5'-diphosphate + H2O -> adenosine 5'-monophosphate + ? [Jacobson 1957]; diphospho-3-acetylpyridine nucleotide + H2O -> ? (reduced form, 2fold higher activity than for NAD+) [Jacobson 1957]; diphospho-deaminopyridine nucleotide + H2O -> ? [Jacobson 1957]
Metals and ions in Columba livia: Mg2+ (maximal stimulation at 6 mM) [Jacobson 1957]
Inhibitors (-) in Columba livia: 5'-ADP (54% inhibition at 2 mM) [Jacobson 1957]; 5'-AMP (73% inhibition at2 mM) [Jacobson 1957]; adenosine 5'-sulfate (46% inhibition at 2 mM) [Jacobson 1957]; ADP-ribose (47% inhibition at 0.5 mM, competitive type of inhibition) [Jacobson 1957]; NADH (14% inhibition at 2 mM) [Jacobson 1957]; NaF (82% inhibition at 10 mM) [Jacobson 1957]; Sodium diphosphate (66% inhibition at 25 mM) [Jacobson 1957]
KM in Columba livia: 10 mM for NADH (reduced form) [Jacobson 1957]
Source tissue in Columba livia: liver [Jacobson 1957]
pH optimum in Columba livia: 8-8.5 [Jacobson 1957]
pH stability in Columba livia: 7.5 (65-75% remaining activity) [Jacobson 1957]
Storage in Columba livia: -20°C, 30-50% loss of activity in 5 days [Jacobson 1957]
Purification in Columba livia: partial [Jacobson 1957]
Metals and ions in Clostridium perfringens: Ca2+ (activates only slightly) [Jaemsen 2012]; Co2+ (required) [Jaemsen 2012]; Mg2+ (required, best cation) [Jaemsen 2012]; effects of different divalent metal ion combinations on the enzyme activity, overview. Mn2+ is not effective in enzyme activation, and diminishes activation by Mg2+ [Jaemsen 2012]
Activators (+) in Clostridium perfringens: ATP [Jaemsen 2012]; diadenosine polyphosphate (APnA with n over 2, no effect by AP4 and AP2A) [Jaemsen 2012]; P1,P3-bis(5'-adenosyl) triphosphate [Jaemsen 2012]; P1,P4-bis(5'-adenosyl) tetraphosphate [Jaemsen 2012]; P1,P6-bis(5'-adenosyl) hexaphosphate [Jaemsen 2012]
Inhibitors (-) in Clostridium perfringens: ADP [Jaemsen 2012]; AMP [Jaemsen 2012]
KM in Clostridium perfringens: fast kinetics of nucleotide binding, overview [Jaemsen 2012]
Function in Clostridium perfringens: evolution (the family II PPase has acquired a pair of nucleotide-binding cystathionine beta-synthase, CBS, domains during evolution, thus endowing the protein with the capacity to be allosterically regulated by adenine nucleotides. Additionally it contains a DRTGG domain between the two CBS domains in the regulatory part, which affords greater flexibility to the regulatory part, allowing it to more rapidly undergo conformational changes in response to binding) [Jaemsen 2012]
pH optimum in Clostridium perfringens: 7.2 (assay at) [Jaemsen 2012]
Temperature optimum in Clostridium perfringens: 25 °C (assay at) [Jaemsen 2012]

Enzyme: EC 3.6.1.9: nucleotide diphosphatase.
Protein in Lens culinaris: studied in [Medda 2000]
Protein in Bos taurus: phosphodiesterase I, EC 3.1.4.1 [Takeya 1998]; studied in [Buckon 1980, Greiner-Tollersrud 2014]
Names used in Bos taurus: nucleotide pyrophosphatase/phosphodiesterase-I [Takeya 1998]; ecto-nucleotide phosphodiesterase/pyrophosphatase 6 eNPP6 [Greiner-Tollersrud 2014]
Protein in Opuntia ficus-indica: studied in [Spano 2011]
Names used in Opuntia ficus-indica: nucleotide pyrophosphatase/phosphodiesterase [Spano 2011]; ONPP [Spano 2011]
Protein in Escherichia coli: studied in [Hou 2012]; yhdE (P25536) [Jin 2015]
Names used in Escherichia coli: NPP [Hou 2012]; nucleotide pyrophosphatase/phosphodiesterase [Hou 2012]; Maf-like protein YhdE [Jin 2015]; nucleotide pyrophosphatase [Jin 2015]; PPase [Jin 2015]
Protein in Vigna radiata var. radiata: mung bean [Balakrishnan 1977, Balakrishnan 1974]
Protein in Saccharomyces sp.: hybrid of Saccharomyces fragilis x Saccharomyces dobzhanskii [Haroz 1972]
Protein in Ovis aries aries: sheep [Krishnan 1972]
Protein in Glycine max: soybean [Salvucci 1995]
Names used in Glycine max: nucleotide pyrophosphatase/phosphodiesterase-I [Salvucci 1995]
Protein in Hordeum vulgare: AGPPase1; AGPPase2 [Rodriguez-Lopez 2001]
Names used in Hordeum vulgare: ADPglucose pyrophosphatase/phosphodiesterase [Rodriguez-Lopez 2001]; AGPPase [Rodriguez-Lopez 2001]; AGPPase1 [Rodriguez-Lopez 2001]; AGPPase2 [Rodriguez-Lopez 2001]; nucleotide-sugar pyrophosphatase/phosphodiesterase [Rodriguez-Lopez 2001]; SAGPPase1 [Rodriguez-Lopez 2001]; SAGPPase2 [Rodriguez-Lopez 2001]
Protein in Dictyostelium discoideum: studied in [Rossomando 1983]
Protein in Columba livia: pigeon [Jacobson 1957]
Names used in Columba livia: diphosphopyridine nucleotide pyrophosphatase [Jacobson 1957]
Protein in Clostridium perfringens: studied in [Jaemsen 2012]
Names used in Clostridium perfringens: CBS-PPase [Jaemsen 2012]; CBS-pyrophosphatase [Jaemsen 2012]; family II pyrophosphatase [Jaemsen 2012]

References:
[Medda 2000] Medda, R.; Padiglia, A.; Lorrai, A.; Murgia, B.; Agro, A.F.; Castagnola, M.; Floris, G. Purification and properties of a nucleotide pyrophosphatase from lentil seddlings (2000), J. Protein Chem., 19, 209-214.
[Takeya 1998] Takeya, A.; Hosomi, O.; Kogure, T. Vicia villosa B4 lectin inhibits nucleotide pyrophosphatase activity toward UDP-GalNAc specifically (1998), Biochim. Biophys. Acta, 1425, 215-223.
[Salvucci 1995] Salvucci, M.E.; Crafts-Brandner, S.J. Purification and properties of a unique nucleotide pyrophosphatase/phosphodiesterase I that accumulates in soybean leaves in response to fruit removal (1995), Plant Physiol., 108, 1269-1276.
[Rossomando 1983] Rossomando, E.F.; Hodge Jahngen, J. Solubilization and substrate specificity of membrane-bound nucleotide phosphodiesterase-pyrophosphohydrolase activities from Dictyostelium discoideum (1983), J. Biol. Chem., 258, 7653-7660.
[Buckon 1980] Buckon, M.E.; Anderson, B.M. Studies of bovine seminal fluid nucleotide pyrophosphatase (1980), Arch. Biochem. Biophys., 202, 396-404.
[Balakrishnan 1977] Balakrishnan, C.V.; Vaidyanathan, C.S.; Rao, N.A. Studies on nucleotidases in plants. Isolation and properties of the monomeric form of the crystalline and homogeneous mung bean nucleotide pyrophosphatase (1977), Eur. J. Biochem., 78, 95-102.
[Balakrishnan 1974] Balakrishnan, C.V.; Ravindranath, S.D.; Appaji Rao, N. Studies on nucleotidases in plants. Reversible denaturation of the crystalline mung bean nucleotide pyrophosphatase and the effect of adenylates on the native and renatured enzyme (1974), Arch. Biochem. Biophys., 164, 156-164.
[Haroz 1972] Haroz, R.K.; Twu, J.S.; Bretthauer, R.K. Purification and properties of a yeast nucleotide pyrophosphatase (1972), J. Biol. Chem., 247, 1452-1457.
[Krishnan 1972] Krishnan, N.; Appaji Rao, N. Studies on nucleotide pyrophosphatase I. Partial purification and properties of a sheep liver enzyme that catalyses the hydrolysis of dinucleotides (1972), Arch. Biochem. Biophys., 149, 336-348.
[Jacobson 1957] Jacobson, K.B.; Kaplan, N.O. A reduced pyridine nucleotide pyrophosphatase (1957), J. Biol. Chem., 226, 427-437.
[Rodriguez-Lopez 2001] Rodriguez-Lopez, M.; Baroja-Fernandez, E.; Zandueta-Criado, A.; Moreno-Bruna, B.; Munoz, F.J.; Akazawa, T.; Pozueta-Romero, J. Two isoforms of a nucleotide-sugar pyrophosphatase/phosphodiesterase from barley leaves (Hordeum vulgare L.) are distinct oligomers of HvGLP1, a germin-like protein (2001), FEBS Lett., 490, 44-48.
[Jaemsen 2012] Jaemsen, J.; Baykov, A.A.; Lahti, R. Fast kinetics of nucleotide binding to Clostridium perfringens family II pyrophosphatase containing CBS and DRTGG domains (2012), Biochemistry (Moscow), 77, 165-170.
[Spano 2011] Spano, D.; Pintus, F.; Pes, R.; Medda, R.; Floris, G. Purification and characterisation of a soluble nucleotide pyrophosphatase/phosphodiesterase from prickly pear (Opuntia ficus indica) fruits (2011), Food Res. Int., 44, 2264-2270.
[Hou 2012] Hou, G.; Cui, Q. QM/MM analysis suggests that alkaline phosphatase (AP) and nucleotide pyrophosphatase/phosphodiesterase slightly tighten the transition state for phosphate diester hydrolysis relative to solution: implication for catalytic promiscuity in the AP superfamil (2012), J. Am. Chem. Soc., 134, 229-246.
[Greiner-Tollersrud 2014] Greiner-Tollersrud, O.K. The non-classical N-glycan processing pathway of bovine brain ecto-nucleotide phosphodiesterase/pyrophosphatase 6 (eNPP6) is brain specific and not due to mannose-6-phosphorylation (2014), Neurochem. Res., 39, 2025-2029.
[Jin 2015] Jin, J.; Wu, R.; Zhu, J.; Yang, S.; Lei, Z.; Wang, N.; Singh, V.K.; Zheng, J.; Jia, Z. Insights into the cellular function of YhdE, a nucleotide pyrophosphatase from Escherichia coli (2015), PLoS ONE, 10, e0117823.